Mechanism of AhR mediating lipid peroxidation-ferroptosis through the SLC7A11/GPX4 axis or the ALDH1A3/FSP1 axis under different ligand binding or cytosolic lysosomal cystine deficiency states
Potential role of AhR in ischemia-reperfusion injury and cancers: Focus on ferroptosis and lipid peroxidation signaling pathways (Review). Zhihong Liao, et al. Int J Mol Med. 2025 Oct;56(4). PMC12339175, F4

The mechanism of AhR mediating lipid peroxidation-ferroptosis through the SLC7A11/GPX4 axis or the ALDH1A3/FSP1 axis under different ligand binding or cytosolic lysosomal cystine deficiency states. AhR modulates the expression of diverse target genes across different contexts, thereby influencing ferroptosis in various disease states. Specifically, lysosomal cystine deficiency triggers ATF4 expression via the AhR signaling pathway, leading to the activation of the SLC7A11/GPX4 antioxidant system, which in turn inhibits ferroptosis in tumors. I3P inhibits ferroptosis by activating the AhR-mediated SLC7A11/GPX4 axis antioxidant system in bronchial epithelial cells and non-small cell lung cancer. In colorectal cancer, intestinal metabolites regulate the IDA-AhR-ALDH1A3 pathway and affect the level of NADPH to promote the production of FSP1-mediated reduced ubiquinone, thereby inhibiting tumor cell ferroptosis and promoting tumor progression. AhR, aryl hydrocarbon receptor; SLC7A11, solute carrier family 7 member 11; ALDH1A3, aldehyde dehydrogenase 1 family, member A3; FSP1, ferroptosis suppressor protein 1; GPX, glutathione peroxidase; IDA, trans-3-indoleacrylic acid; ATF4, activating transcription factor 4; CoQ10, coenzyme Q10; NADP+, nicotinamide adenine dinucleotide phosphate

Candidate Homo sapiens genes, from OCR of the figure and alias matching: ARNT, ALDH1A3, AHR, SLC7A11, GPX4, ATF4
